Cetanol (JP19)
KEGG drug D00099
Also called: Cetyl alcohol (NF)

Properties:
Formula: C16H34O
Exact mass: 242.2610
Mol weight: 242.44

Efficacy:
Pharmaceutic aid (emulsifying, stiffening)

Classification:
Drugs listed in the Japanese Pharmacopoeia > Chemicals

Comment:
Component of Absorptive ointment
Same as: C00823
Product (mixture): D05354<JP>

Cross-references:
CAS: 36653-82-4
PubChem: 7847167
ChEBI: 16125
PDB-CCD: PL3[PDBj]
LigandBox: D00099
J-GLOBAL: J3.499A
